MNXR136223: anteisoheptadecanoyl-CDPdiacylglycerol-serine O-phosphatidyltransferase

Reaction: CMP + Dianteisoheptadecanoylphosphatidylserine = L-serine + CDP-1,2-dianteisoheptadecanoylglycerol
Not balanced or not checked.
Compounds:
- CMP (MNXM1103302; chebi:60377), C9H12N3O8P, charge -2, SMILES NC1=NC(=O)N([C@@H]2O[C@H](COP(=O)([O-])[O-])[C@@H](O)[C@H]2O)C=C1
- Dianteisoheptadecanoylphosphatidylserine (MNXM11359; seedM:cpd15690)
- L-serine (MNXM737787; chebi:33384), C3H7NO3, charge 0, SMILES [NH3+][C@@H](CO)C(=O)[O-]
- CDP-1,2-dianteisoheptadecanoylglycerol (MNXM8377; seedM:cpd15684)
EC numbers: 2.7.8.8 (CDP-diacylglycerol--serine O-phosphatidyltransferase)

The same reaction in each source database:
- ModelSEED rxn10227 (anteisoheptadecanoyl-CDPdiacylglycerol-serine O-phosphatidyltransferase): L-Serine + CDP-1,2-dianteisoheptadecanoylglycerol = CMP + 2 H+ + Dianteisoheptadecanoylphosphatidylserine
